Pathway: oxalate degradation
Organism: Shigella flexneri

Class: Metabolic intermediate degradation

Sub-pathway: CO(2) and formate from oxalate
Step 1 of 2: Formyl-CoA:oxalate CoA-transferase, gene frc (SF2441), UniProt P69903, EC 2.8.3.16
  formyl-CoA + oxalate = oxalyl-CoA + formate [RHEA:16545]
  Evidence for the pathway: by sequence model
